diacylglycerol kinase (ATP)
KEGG ortholog K00901
Symbol: dgkA, DGK
EC: 2.7.1.107

## Reactions catalysed
* ATP + 1,2-Diacyl-sn-glycerol <=> ADP + Phosphatidate (R02240)

## Pathways
* Glycerolipid metabolism (map00561)
* Glycerophospholipid metabolism (map00564)
* Metabolic pathways (map01100)
* Biosynthesis of secondary metabolites (map01110)
* Phosphatidylinositol signaling system (map04070)
* Phospholipase D signaling pathway (map04072)
* Axon regeneration (map04361)
* Choline metabolism in cancer (map05231)

## Diseases
* Nephrotic syndrome (H01657)
* Membranoproliferative glomerulonephritis (H01726)

## Functional classification
* Enzymes > 2. Transferases > 2.7  Transferring phosphorus-containing groups > 2.7.1  Phosphotransferases with an alcohol group as acceptor > 2.7.1.107  diacylglycerol kinase (ATP)

## Genes in model organisms
* Homo sapiens (human): DGKK, DGKA, DGKB, DGKG, DGKH, DGKQ, DGKZ, DGKE, DGKD, DGKI
* Mus musculus (house mouse): Dgkz, Dgkg, Dgkq, Dgka, Dgkb, Dgkd, Dgki, Dgkk, Dgkh, Dgke
* Drosophila melanogaster (fruit fly): CG31140, Dgk, CG34384, rdgA, Dgkepsilon
* Caenorhabditis elegans (nematode): dgk-1, dgk-4, dgk-2, dgk-3, dgk-5
* Arabidopsis thaliana (thale cress): DGK3, DGK5, DGK6, DGK7, DGK1, DGK4, DGK2
* Escherichia coli K-12 MG1655: dgkA
* Rattus norvegicus (rat): Dgkq, Dgka, Dgkg, Dgkh, Dgkk, Dgkd, Dgke, Dgkb, Dgki, Dgkz
* Danio rerio (zebrafish): dgkh, dgkzb, dgke, dgki, dgkd, 100536469, dgkq, dgkza, dgkb, dgkab, si:dkey-172j4.3, dgkg, dgkaa
* Oryza sativa japonica (Japanese rice): 4327055, 4330961, 4337126, 4344812, 4345076, 4351807, 4352615, 9266342
* Pseudomonas aeruginosa PAO1: dgkA
* Synechocystis sp. PCC 6803: dgkA

## Cross-references
* COG: COG0818
* GO: 0004143

## References
* Schaap D et al. Purification, cDNA-cloning and expression of human diacylglycerol kinase. FEBS Lett 275:151-8 (1990) PMID:2175712
* Imai S et al. Identification and characterization of a novel human type II diacylglycerol kinase, DGK kappa. J Biol Chem 280:39870-81 (2005) doi:10.1074/jbc.M500669200
